HAAO (Homo sapiens): relations recorded in Comparative Toxicogenomics Database
This database curates links between chemicals and genes. Its gene-to-gene pairs are inferred by rule, often only because both genes are linked to the same chemical, so the cited papers may not show a direct effect.

HAAO has its expression controlled by PPARA [PMID 19710929].
HAAO is affected by CGP 52608 [PMID 28238834]; Gold [PMID 36057382]; acyclovir [PMID 17174341]; aflatoxin B1 [PMID 20106945]; aristolochic acid A [PMID 33212167]; atrazine [PMID 22378314]; benzo[a]pyrene [PMID 19770486, 27901495, 32234424]; bisphenol A [PMID 21786754, 30903817]; cisplatin [PMID 27594783]; clozapine [PMID 36482696]; copper(II) sulfate [PMID 19549813]; cyclosporin A [PMID 19770486, 20106945, 27989131]; cyproconazole [PMID 29995386]; enilconazole [PMID 32201337]; hydralazine [PMID 17183730]; lead(0) [PMID 31636367]; nitrogen oxide [PMID 34941772]; paracetamol [PMID 29067470]; perfluorononanoic acid [PMID 32588087]; pirinixic acid [PMID 19710929]; sodium arsenite [PMID 29301061, 29361514]; valproic acid [PMID 17183730, 29154799, 29501571].
HAAO is in a complex with RORA.